biotin biosynthesis
Organism: Saccharomyces cerevisiae S288C
Type: Gene Ontology causal activity model
Gene products: BIO2, BIO3, BIO4, BIO6

Steps, upstream to downstream:
1. 8-amino-7-oxononanoate synthase activity, enabled by BIO6 [GO_REF:0000123]
   hydron + pimeloyl-CoA(5-) + L-alanine zwitterion => carbon dioxide + coenzyme A(4-) + 8-amino-7-oxononanoic acid zwitterion [GO_REF:0000123]
   occurs in: cytosol [GO_REF:0000123]
   part of: biotin biosynthetic process [GO_REF:0000123]
   provides input for step 2 (BIO3 S-adenosyl-L-methionine:8-amino-7-oxononanoate transaminase activity) [GO_REF:0000123]

2. S-adenosyl-L-methionine:8-amino-7-oxononanoate transaminase activity, enabled by BIO3 [GO_REF:0000123]
   8-amino-7-oxononanoic acid zwitterion + S-adenosyl-L-methionine zwitterion => S-adenosyl-4-methylthio-2-oxobutanoate + 7,8-diaminononanoate cation [GO_REF:0000123]
   occurs in: cytosol [GO_REF:0000123]
   part of: biotin biosynthetic process [GO_REF:0000123]
   provides input for step 3 (BIO4 dethiobiotin synthase activity) [GO_REF:0000123]

3. dethiobiotin synthase activity, enabled by BIO4 [GO_REF:0000123]
   carbon dioxide + ATP(4-) + 7,8-diaminononanoate cation => hydron + hydrogenphosphate + ADP(3-) + dethiobiotin(1-) [GO_REF:0000123]
   occurs in: cytosol [GO_REF:0000123]
   part of: biotin biosynthetic process [GO_REF:0000123]
   provides input for step 4 (BIO2 biotin synthase activity) [GO_REF:0000123]

4. biotin synthase activity, enabled by BIO2 [GO_REF:0000123]
   dethiobiotin(1-) + S-adenosyl-L-methionine zwitterion => 5'-deoxyadenosine + biotinate + L-methionine zwitterion [GO_REF:0000123]
   occurs in: cytosol [GO_REF:0000123]
   part of: biotin biosynthetic process [GO_REF:0000123]